Text mining of the figure suggests these Caenorhabditis elegans genes: unc-36, unc-2, unc-43, nsy-1, sek-1, str-2

Caption: Fig. 4. Model for str-2 regulation by the CaMKII–MAPK pathway. See text for details.
Paper: SEK-1 MAPKK mediates Ca2+ signaling to determine neuronal asymmetric development in Caenorhabditis elegans. Miho Tanaka-Hino, et al. EMBO Rep. 2002 Jan 15;3(1):56-62. PMC1083920, F4
Pathway figure: SEK-1 MAPKK mediates Ca2+ signaling to determine neuronal asymmetric development in Caenorhabditis elegans
